Organism: Homo sapiens

Complexes listed under this subunit:
1. [this subunit] x6 [PDB; PDB:8yi9, PDB:8ypy, PDB:7yk1]

Subunit: PRPS2